Illustrates the integration between crucial pathways and pharmacological therapies of osteoporosis and their mechanism of action
Mechanistic Insights and Therapeutic Strategies in Osteoporosis: A Comprehensive Review. Nyruz Ramadan Elahmer, et al. Biomedicines. 2024 Aug;12(8). PMC11351389, F10

Illustrates the integration between crucial pathways and pharmacological therapies of osteoporosis and their mechanism of action. PTH: parathyroid hormone, SR: strontium ranelate, ERT/HRT: estrogen replacement therapy/hormone replacement therapy, BPs: bisphosphonates

Automatic matches of the figure's words to Homo sapiens gene names (unchecked): CAT, CRAT, GLYAT, ELF3, PTH, PTRH2, DKK1, WNT1, WNT2, WNT2B, WNT3, WNT3A, WNT4, WNT6, WNT7A, WNT7B, WNT8A, WNT8B, WNT9A, WNT9B, WNT10A, WNT10B, WNT11, WNT16, WNT5A, WNT5B, TNFSF11
